3R-5Z-3-hydroxy-tetradec-5-enoyl-ACPs (cpd36436) in ModelSEED biochemistry

formula C25H49N2O9PRS, charge -2; SMILES *[NH2+][C@@H](COP(=O)([O-])OCC(C)(C)[C@@H](O)C(=O)NCCC(=O)NCCSC(=O)C[C@H](O)C/C=C\CCCCCCCC)C(*)=O

Synonyms: a (3R)-hydroxy-cis-delta5-tetradecenoyl-[acp]; a (3R)-hydroxy-cis-tetradec-5-enoyl-[acp]; a (3R,5Z)-3-hydroxy-tetradec-5-enoyl-[acp]

MetaCyc 3R-5Z-3-hydroxy-tetradec-5-enoyl-ACPs

Consumed in:
- 3R-5Z-3-hydroxy-tetradec-5-enoyl-ACPs <=> H2O + 2E-5Z-tetradeca-2-5-dienoyl-ACPs (rxn44044)
- NADP + 2 H+ + 3R-5Z-3-hydroxy-tetradec-5-enoyl-ACPs <=> NADPH + 5Z-3-oxo-tetradec-5-enoyl-ACPs (rxn46955)
- 3R-5Z-3-hydroxy-tetradec-5-enoyl-ACPs <=> H2O + Cis-D3-cis-D5-tetradeca-dienoyl-ACPs (rxn48370)